A KEGG ortholog group

Pathways:
* Alzheimer disease (map05010)
* Parkinson disease (map05012)

Diseases:
* Agammaglobulinemias (H00085)

Functional classification:
* KEGG Orthology (KO) > Brite Hierarchies > Protein families: signaling and cellular processes > Transporters
* Transporters > Solute carrier family (SLC) > SLC39: Metal ion transporter

This ortholog is solute carrier family 39 (zinc transporter), member 7.
KEGG ortholog K14713
Symbol: SLC39A7, KE4, ZIP7

Genes in model organisms:
* Homo sapiens (human): SLC39A7
* Mus musculus (house mouse): Slc39a7
* Drosophila melanogaster (fruit fly): Catsup
* Caenorhabditis elegans (nematode): zipt-7.2, zipt-7.1
* Saccharomyces cerevisiae (budding yeast): YKE4
* Arabidopsis thaliana (thale cress): IAR1
* Rattus norvegicus (rat): Slc39a7
* Danio rerio (zebrafish): slc39a7
* Schizosaccharomyces pombe (fission yeast): zip3
* Oryza sativa japonica (Japanese rice): 4345792

Cross-references:
* COG: COG0428
* GO: 0005385
* TC: 2.A.5.4.3 2.A.5.4.4 2.A.5.4.7

References:
* Ando A et al. cDNA cloning of the human homologues of the mouse Ke4 and Ke6 genes at the centromeric end of the human MHC region. Genomics 35:600-2 (1996) PMID:8812499
